MIR1283-1 (Homo sapiens): relations recorded in Comparative Toxicogenomics Database

MIR1283-1 is affected by Arsenic [PMID 25304211]; benzo[a]pyrene [PMID 27901495]; chromium(6+) [PMID 35101437].